LHB (luteinizing hormone beta polypeptide)
Signalling relations curated in SPIKE. Organism: Homo sapiens.

Upstream: ERK activates (+) LHB [Harris 2002, PMID 11861527]